Formaldehyde degradation in Pyrenophora tritici-repentis (strain Pt-1C-BFP) (Wheat tan spot fungus) (Drechslera tritici-repentis)

Class: One-carbon metabolism

Sub-pathway: formate from formaldehyde (glutathione route)
Step 1 of 3: Putative glutathione-dependent formaldehyde-activating enzyme, gene PTRG_06697, UniProt B2W9N9, EC 4.4.1.22
  S-(hydroxymethyl)glutathione = glutathione + formaldehyde [RHEA:22488]
  Cofactors: Zn(2+)
  Function: Catalyzes the condensation of formaldehyde and glutathione to S-hydroxymethylglutathione.
  Evidence for the pathway: by sequence model
